Reactions and enzymes of one metabolic pathway
- DELTA3-DELTA2-enoyl-CoA isomerase (EC 5.3.3.8) [Homo sapiens ECHS1, EHHADH, ECI1, ECI2; Mus musculus Echs1, Ehhadh, Eci1, Eci2, Eci3; Saccharomyces cerevisiae S288C ECI1; Escherichia coli K-12 fadB; Arabidopsis thaliana AIM1, ECI1, ECI2, ECI3, MFP2]: a (3E)-alk-3-enoyl-CoA = a (2E)-alk-2-enoyl-CoA
   note: natural substrates
   ids: MetaCyc RXN-7836; BRENDA BR52333
- DELTA3,5-DELTA2,4-dienoyl-CoA isomerase (EC 5.3.3.21) [Homo sapiens ECH1; Mus musculus Ech1; Saccharomyces cerevisiae S288C DCI1; Arabidopsis thaliana DCI1]: a (3E,5Z)-alka-3,5-dienoyl-CoA = a (2E,4E)-alka-2,4-dienoyl-CoA
   note: natural substrates
   ids: MetaCyc RXN-12520; BRENDA BR52334,BS442875
- 2,4-dienoyl-CoA reductase [(3E)-enoyl-CoA-producing] (EC 1.3.1.124) [Homo sapiens DECR2, DECR1; Mus musculus Decr2, Decr1; Saccharomyces cerevisiae S288C SPS19; Arabidopsis thaliana At3g12800]: (3E)-3-Enoyl-CoA + NADP+ <=> (2E,4E)-2,4-Dienoyl-CoA + NADPH + H+
   note: natural substrates
   ids: MetaCyc RXN-7911; BRENDA BR53061
- acyl-CoA oxidase (EC 1.3.3.6) [Homo sapiens ACOX1, ACOX2, ACOX3; Mus musculus Acox1, Acox2, Acox3; Saccharomyces cerevisiae S288C POX1; Arabidopsis thaliana ACX1.2, ACX3.2, ACX1, ACX2, ACX3, ACX4, At3g06690]: (5Z)-alkan-5-enoyl-CoA + dioxygen = (2E,5Z)-alka-2,5-dienoyl-CoA + hydrogen peroxide
   note: natural substrates, generic
   ids: MetaCyc RXN-12518
- DELTA3-DELTA2-enoyl-CoA isomerase (EC 5.3.3.8) [Homo sapiens ECHS1, EHHADH, ECI1, ECI2; Mus musculus Echs1, Ehhadh, Eci1, Eci2, Eci3; Saccharomyces cerevisiae S288C ECI1; Escherichia coli K-12 fadB; Arabidopsis thaliana AIM1, ECI1, ECI2, ECI3, MFP2]: (2E,5Z)-alka-2,5-dienoyl-CoA = (3E,5Z)-alka-3,5-dienoyl-CoA
   note: natural substrates
   ids: MetaCyc RXN-12519
Gene names in square brackets are Swiss-Prot proteins with that EC number.

Pathway: fatty acid beta-oxidation V (unsaturated, odd number, di-isomerase-dependent) (MetaCyc pathway; reactions matched in BKMS-react)